Organism: Lactobacillus plantarum WCFS1
Source: RegPrecise 3
Regulator type: RNA regulatory element
Size: 2 genes in 2 operons
Method: comparative genomics reconstruction; positions are relative to the first gene's start codon

Regulated operons:
Operon serS
  Element: TAAACACGGCGCGTT... at -240 (score 60.4)
  serS (lp_1012): Seryl-tRNA synthetase (EC 6.1.1.11)
Operon serS
  Element: AAAGCGCAAACATAA... at -240 (score 70.2)
  serS (lp_0501): Seryl-tRNA synthetase (EC 6.1.1.11)

Regulon: T-box(Ser) regulon
Biological process: Amino acid metabolism
Effector: Ser-tRNA
Regulator family: RF00230
Regulog: T-box(Ser) - Lactobacillaceae
